# AnnexinVI-Fyn-Pyk2-RasGAP complex

Organism: Rattus norvegicus
Source: CORUM
Purification: coimmunoprecipitation
Reference: PMID 10708762

Subunits (4):
- Anxa6 (annexin A6): Annexin A6
- Fyn (FYN proto-oncogene, Src family tyrosine kinase): Tyrosine-protein kinase Fyn
- Rasa1 (RAS p21 protein activator 1): Ras GTPase-activating protein 1 
- Ptk2b (protein tyrosine kinase 2 beta): Protein-tyrosine kinase 2-beta 

Functions: protein binding; intracellular signal transduction
